HrcA - Streptococcaceae
Streptococcaceae, RegPrecise 3

Biological process: Heat shock response
Effector: Heat shock
Regulator family: HrcA
Regulator type: Transcription factor
Regulation mode: repressor
Genomes: Streptococcus pyogenes M1 GAS (5 genes); Streptococcus pneumoniae TIGR4 (4 genes); Streptococcus agalactiae 2603V/R (6 genes); Streptococcus mutans UA159 (4 genes); Streptococcus uberis 0140J (6 genes); Lactococcus lactis subsp. cremoris SK11 (6 genes); Lactococcus lactis subsp. lactis Il1403 (6 genes); Streptococcus thermophilus CNRZ1066 (5 genes); Streptococcus mitis B6 (4 genes); Streptococcus sanguinis SK36 (4 genes); Streptococcus suis 05ZYH33 (6 genes); Streptococcus gordonii str. Challis substr. CH1 (4 genes); Streptococcus dysgalactiae subsp. equisimilis GGS_124 (6 genes); Streptococcus equi subsp. zooepidemicus MGCS10565 (5 genes); Streptococcus gallolyticus UCN34 (7 genes)
Most common sites: TTAGCCCTCGATGAACATGAGTGCTAA, TTAGCGCTCTTTATAAAAGAGTGCTAA, TTAGCAGTCTACTAAATAGAGTGCTAA, TTAGCACTCTTGATAAAAGAGTGCTAA, TTAGCACTTGGATGCATTGAGTGCTAA, TTAGCACTCAAGTTCAAAGAGTGCTAA

Regulated gene orthologs, most conserved first:
- groS (Heat shock protein 60 family co-chaperone GroES): 15 of 15 genomes (SPy2072, SP_1907, SAG2075, SMU.1955, SUB1742, LACR_0439, L198515, str0203, smi_0481, SSA_0225, SSU05_0147, SGO_1886, SDEG_2041, Sez_0145, GALLO_0124)
- groL (Heat shock protein 60 family chaperone GroEL): 15 of 15 genomes (SPy2070, SP_1906, SAG2074, SMU.1954, SUB1741, LACR_0440, L198893, str0204, smi_0482, SSA_0226, SSU05_0148, SGO_1885, SDEG_2040, Sez_0146, GALLO_0125)
- hrcA (Heat shock response transcriptional regulator HrcA, HrcA family): 15 of 15 genomes (SPy1763, SP_0515, SAG0095, SMU.80, SUB1506, LACR_1025, L0212, str0118, smi_0353, SSA_2009, SSU05_0298, SGO_0400, SDEG_1830, Sez_0400, GALLO_0241)
- grpE (Heat shock protein GrpE): 15 of 15 genomes (SPy1761, SP_0516, SAG0096, SMU.81, SUB1505, LACR_1026, L0273, str0119, smi_0354, SSA_2008, SSU05_0299, SGO_0401, SDEG_1829, Sez_0401, GALLO_0242)
- dnaK (Chaperone protein DnaK): 9 of 15 genomes (SPy1760, SAG0097, SUB1504, LACR_1027, L178206, str0120, SSU05_0300, SDEG_1827, GALLO_0243)
- clpL (ATP-dependent Clp protease, ATP-binding subunit): 5 of 15 genomes (SAG0488, SUB1281, SDEG_1496, Sez_0605, GALLO_0612)
- dnaJ (Chaperone protein DnaJ): 3 of 15 genomes (LACR_2529, L0272, GALLO_0245)
